CYP4F22 (Homo sapiens): relations recorded in HumanCyc
The pairs below are inferred automatically from reactions and complexes. Any citations are for those, not for the pair itself.

CYP4F22 catalyses a step that precedes the step catalysed by SLC27A4 [PMID 15653672, 26056268].